Salicin (cpd01030) in ModelSEED biochemistry

formula C13H18O7, charge 0, mass 286.0; SMILES OCc1ccccc1O[C@@H]1O[C@H](CO)[C@@H](O)[C@H](O)[C@H]1O; InChIKey NGFMICBWJRZIBI-UJPOAAIJSA-N

Synonyms: 2(hydroxymethyl)phenyl-beta-D-glucopyranoside; 2-(hydroxymethyl)-phenyl-beta-D-glucopyranoside; 2-(hydroxymethyl)phenyl beta-D-glucopyranoside; 2-(hydroxymethyl)phenyl-O-beta-D-glucopyranoside; 2-(hydroxymethyl)phenyl-beta-D-glucopyranoside; D(-)-salicin; D-(-)-Salicin; D-(-)-salicin

KEGG C01451; MetaCyc CPD-1142; ChEBI 17814; BiGG salcn

Formed in:
- UDP-glucose + Saligenin => UDP + H+ + Salicin (rxn02538, EC 2.4.1.172)
- H+ [outside] + Salicin [outside] <=> H+ [inside] + Salicin [inside] (rxn12540)
- Saligenin + UDP-GLUCOSE => UDP + H+ + Salicin (rxn27098, EC 2.4.1.172)
- Donor-H2 + 2-formylphenyl beta-D-glucopyranoside <=> Salicin + Acceptor (rxn47435)
Consumed in:
- Phosphoenolpyruvate [inside] + Salicin [outside] => Pyruvate [inside] + Salicin-6P [inside] (rxn05647)
- Salicin + Protein N-pros-phosphohistidine <=> Salicin-6P + Protein histidine (rxn06678, EC 2.7.1.69)
- Salicin [inside] + BglP-EIIBC-phosphate [outside] <=> Salicin-6P [outside] + BglP-EIIBC [outside] (rxn11179)
- H+ [inside] + Salicin [outside] + PTSH-PHOSPHORYLATED [inside] <=> Salicin-6P [inside] + Protein-Histidines [inside] (rxn48223)